Organism: Methylococcus capsulatus (strain ATCC 33009 / NCIMB 11132 / Bath)

Sub-pathway: isopentenyl diphosphate from 1-deoxy-D-xylulose 5-phosphate
Step 1 of 6: 1-deoxy-D-xylulose 5-phosphate reductoisomerase, gene dxr (MCA0573), UniProt Q60BA4, EC 1.1.1.267
  1-deoxy-D-xylulose 5-phosphate + NADPH + H(+) => 2-C-methyl-D-erythritol 4-phosphate + NADP(+) [RHEA:13717]
  Cofactors: Mg(2+), Mn(2+)
  Function: Catalyzes the NADPH-dependent rearrangement and reduction of 1-deoxy-D-xylulose-5-phosphate (DXP) to 2-C-methyl-D-erythritol 4-phosphate (MEP).
  Evidence for the pathway: by sequence model
Step 2 of 6: 2-C-methyl-D-erythritol 4-phosphate cytidylyltransferase, gene ispD (MCA2517), UniProt Q604M2, EC 2.7.7.60
  2-C-methyl-D-erythritol 4-phosphate + CTP + H(+) = 4-CDP-2-C-methyl-D-erythritol + diphosphate [RHEA:13429]
  Evidence for the pathway: by sequence model
Step 3 of 6: 4-diphosphocytidyl-2-C-methyl-D-erythritol kinase, gene ispE (MCA1055), UniProt Q60A17, EC 2.7.1.148
  4-CDP-2-C-methyl-D-erythritol + ATP = 4-CDP-2-C-methyl-D-erythritol 2-phosphate + ADP + H(+) [RHEA:18437]
  Function: Catalyzes the phosphorylation of the position 2 hydroxy group of 4-diphosphocytidyl-2C-methyl-D-erythritol.
  Evidence for the pathway: by sequence model
Step 4 of 6: 2-C-methyl-D-erythritol 2,4-cyclodiphosphate synthase, gene ispF (MCA2518), UniProt Q604M1, EC 4.6.1.12
  4-CDP-2-C-methyl-D-erythritol 2-phosphate = 2-C-methyl-D-erythritol 2,4-cyclic diphosphate + CMP [RHEA:23864]
  Cofactors: a divalent metal cation
  Function: Involved in the biosynthesis of isopentenyl diphosphate (IPP) and dimethylallyl diphosphate (DMAPP), two major building blocks of isoprenoid compounds. Catalyzes the conversion of 4-diphosphocytidyl-2-C-methyl-D-erythritol 2-phosphate (CDP-ME2P) to 2-C-methyl-D-erythritol 2,4-cyclodiphosphate (ME-CPP) with a corresponding release of cytidine 5-monophosphate (CMP).
  Evidence for the pathway: by sequence model
Step 5 of 6: 4-hydroxy-3-methylbut-2-en-1-yl diphosphate synthase (flavodoxin), gene ispG (MCA2483), UniProt Q604Q5, EC 1.17.7.3
  (2E)-4-hydroxy-3-methylbut-2-enyl diphosphate + oxidized [flavodoxin] + H2O + 2 H(+) = 2-C-methyl-D-erythritol 2,4-cyclic diphosphate + reduced [flavodoxin] [RHEA:43604]
  Cofactors: [4Fe-4S] cluster
  Evidence for the pathway: by sequence model
Step 6 of 6: 4-hydroxy-3-methylbut-2-enyl diphosphate reductase, gene ispH (MCA1815), UniProt Q607E5, EC 1.17.7.4
  isopentenyl diphosphate + 2 oxidized [2Fe-2S]-[ferredoxin] + H2O = (2E)-4-hydroxy-3-methylbut-2-enyl diphosphate + 2 reduced [2Fe-2S]-[ferredoxin] + 2 H(+) [RHEA:24488]
  dimethylallyl diphosphate + 2 oxidized [2Fe-2S]-[ferredoxin] + H2O = (2E)-4-hydroxy-3-methylbut-2-enyl diphosphate + 2 reduced [2Fe-2S]-[ferredoxin] + 2 H(+) [RHEA:24825]
  Cofactors: [4Fe-4S] cluster
  Function: Catalyzes the conversion of 1-hydroxy-2-methyl-2-(E)-butenyl 4-diphosphate (HMBPP) into a mixture of isopentenyl diphosphate (IPP) and dimethylallyl diphosphate (DMAPP). Acts in the terminal step of the DOXP/MEP pathway for isoprenoid precursor biosynthesis.
  Evidence for the pathway: by sequence model

Pathway: isopentenyl diphosphate biosynthesis via DXP pathway (isoprenoid biosynthesis) in Methylococcus capsulatus (strain ATCC 33009 / NCIMB 11132 / Bath).
